Regulation of Energy Metabolism and the IGF-1/mTOR Pathways by the p53 Protein
The Regulation of Energy Metabolism and the IGF-1/mTOR Pathways by the p53 Protein. Zhaohui Feng, et al. Trends Cell Biol. ;20(7):427-434. PMC2921989, F1

Various kinds of stress signals are detected by cells and communicated to the p53 protein and its core constituents by the mediators. Stress signals result in the degradation of the MDM2 protein and the increase in the levels and activity of the p53 protein. Once activated, p53 selectively transcribes a group of its target genes (shown are representative genes) and initiates cellular responses to exert various functions.

Text mining of the figure suggests these Homo sapiens genes: BAX, MTOR, PTEN, IGFBP3, IGF1, TSC2, MDM2, GLS2, TIGAR, CHMP4C, LIF
Text mining of the figure suggests these Mus musculus genes: Bax, Mtor, Pten, Igfbp3, Tsc2, Mdm2, Gls2, Tigar, Chmp4c, Lif
